Organism: Homo sapiens
Assembly: Heterotetramer

Components:
- IGKC (Immunoglobulin kappa constant, UniProt P01834), 2 copies
- IGHG2 (Immunoglobulin heavy constant gamma 2, UniProt P01859), 2 copies

Reactome: R-HSA-182629
Evidence: biological system reconstruction evidence based on inference from background scientific knowledge used in manual assertion (ECO:0005547)
References: PMID 20176268

Complex: IgG2 - Ig kappa immunoglobulin complex, constant regions
Complex Portal accession: CPX-6936
Also called: IgG antibody complex

Membrane-bound or secreted glycoprotein produced by B lymphocytes. In the recognition phase of humoral immunity, the membrane-bound immunoglobulins serve as receptors which, upon binding of a specific antigen, trigger the clonal expansion and differentiation of B lymphocytes into immunoglobulin-secreting plasma cells. Secreted immunoglobulins (also known as antibodies) mediate the effector phase of humoral immunity, which results in the elimination of bound antigens. IgG occurs predominantly in secreted form and is responsible for longlasting humoral immunity.

Properties: Immunoglobulins consist of two heavy (H) and two light (L) chain subunits. All subunits both contain extracellular constant and variable domains; the variable domains are omitted from this entry as they are unique to each B cell. The antigen binding site is formed by three regions of sequence variability (the complementarity determining regions, or CDRs) of one heavy chain pairing with the three CDRs of its associated light chain. The variable domains are assembled by a process called V-(D)-J rearrangement and can then be subjected to somatic hypermutations which, after exposure to antigen and selection, allow affinity maturation for a particular antigen. Thus, each immunoglobulin has two antigen binding sites with remarkable affinity for a specific antigen.

Gene Ontology: plasma membrane (GO:0005886); adaptive immune response (GO:0002250); antigen binding (GO:0003823); immunoglobulin receptor binding (GO:0034987); IgG immunoglobulin complex (GO:0071735); B cell receptor signaling pathway (GO:0050853); extracellular space (GO:0005615)